Candidate Homo sapiens genes, from OCR of the figure and alias matching: BDNF, MAPK1, MAPK3, MAPK8, MAPK14, TRPC3, NTRK2, MAPK10, MAPK13, MAPK12, MAPK11, MAPK9

Caption: Dual signaling pathway model for BDNF action at glutamatergic synapses.
Paper: Calcium-Dependent and Synapsin-Dependent Pathways for the Presynaptic Actions of BDNF. Qing Cheng, et al. Front Cell Neurosci. 2017;11:75. PMC5364187, Figure 7
Pathway figure: Dual signaling pathway model for BDNF action at glutamatergic synapses
